Signed pathway graph from Reactome. Organism: Homo sapiens.

- Stalled Pol II in TC-NER activates or gives rise to (+) Stalled Pol II complex with damaged DNA hybrid
- Stalled Pol II complex with damaged DNA hybrid is a complex of ERCC5, TFIIH, Stalled Pol II complex with damaged DNA hybrid, ERCC6, ERCC1:XPF complex, XAB2, ERCC8, TCEA1
- Stalled Pol II complex with damaged DNA hybrid activates or gives rise to (+) Stalled Pol II complex with damaged DNA hybrid
- Transcription-coupled (TC) repair complex is a complex of ERCC5, TFIIH, Stalled Pol II complex with damaged DNA hybrid, ERCC6, ERCC1:XPF complex, XAB2, ERCC8, TCEA1

Genes (6): ERCC1, ERCC5, ERCC6, ERCC8, TCEA1, XAB2

Pathway: Formation of transcription-coupled NER (TC-NER) repair complex